MNXR132494: kynurenine--oxoglutarate transaminase

Reaction: Unknown (MNXM1104963) + 4-(2-aminophenyl)-2,4-dioxobutanoate (MNXM466) = 2-oxo-3-sulfanylpropanoate (MNXM1214) + L-kynurenine (MNXM733142)
Not balanced or not checked.
EC numbers: 2.6.1.7 (kynurenine--oxoglutarate transaminase)

The same reaction in each source database:
- SABIO-RK 13956: 3-Mercaptopyruvate + L-Kynurenine = Unknown + 4-(2-Aminophenyl)-2,4-dioxobutanoate
